MNXR157428: MNXR90624

Reaction: 2 Alpha,alpha-Trehalose 6-mycolate (MNXM1094304) + H2O (WATER) = alpha,alpha-trehalose (MNXM1364185) + Trehalose dimycolate (alpha mycolate + ketomycolate) (MNXM4123)
Not balanced or not checked.
Compounds:
- Alpha,alpha-Trehalose 6-mycolate (MNXM1094304; biggM:tre6mm)
- H2O (WATER; mnx:WATER), H2O, charge 0, SMILES [H]O[H]
- alpha,alpha-trehalose (MNXM1364185; chebi:16551), C12H22O11, charge 0, SMILES OC[C@H]1O[C@H](O[C@H]2O[C@H](CO)[C@@H](O)[C@H](O)[C@H]2O)[C@H](O)[C@@H](O)[C@@H]1O
- Trehalose dimycolate (alpha mycolate + ketomycolate) (MNXM4123; biggM:tdm3)

The same reaction in each source database:
- BiGG FBPA (MNXR90624): 2 H+ + Trehalose + Trehalose dimycolate (alpha mycolate + ketomycolate) = H2O H2O + 2 Alpha,alpha-Trehalose 6-mycolate
